# hsaC (Iron-dependent extradiol dioxygenase, P9WNW7), Mycobacterium tuberculosis H37Rv

Lipid metabolism enzyme curated in SwissLipids (SLP:000001005). Curated reactions: 1.

- O2 + 3,4-dihydroxy-9,10-secoandrosta-1,3,5(10)-triene-9,17-dione => H+ + (1E,2Z)-3-hydroxy-5,9,17-trioxo-4,5:9,10-disecoandrosta-1(10),2-dien-4-oate [RHEA:21353]